1-24:0-2-18:3-phosphatidylserine (cpd25248) in ModelSEED biochemistry

formula C48H87NO10P, charge -1, mass 869.0; SMILES CC/C=C\C/C=C\C/C=C\CCCCCCCC(=O)O[C@H](COC(=O)CCCCCCCCCCCCCCCCCCCCCCC)COP(=O)([O-])OC[C@H]([NH3+])C(=O)[O-]; InChIKey SQVLTCNSUAJVHJ-UNOXLLTHSA-M

Synonyms: 1-tetracosanoyl-2-(9Z,12Z,15Z-octadecatrienoyl)-sn-glycero-3-phosphoserine; 24:0-18:3-PS; phosphatidyl-L-serine (1-24:0-2-18:3)

MetaCyc CPD-8410

Formed in:
- H2O [inside] + ATP [inside] + 1-24:0-2-18:3-phosphatidylserine [inside] => ADP [inside] + Phosphate [inside] + H+ [inside] + 1-24:0-2-18:3-phosphatidylserine [outside] (rxn18338, EC 3.6.3.1)
- L-Serine + 1-24:0-2-18:3-phosphatidylethanolamine <=> Aminoethanol + 1-24:0-2-18:3-phosphatidylserine (rxn23696, EC 2.7.8.29)
Consumed in:
- H+ + 1-24:0-2-18:3-phosphatidylserine => CO2 + 1-24:0-2-18:3-phosphatidylethanolamine (rxn36978, EC 4.1.1.65)